Kcnu1 (MGI:MGI:1202300)
GO-CAM causal activity model. Organism: Mus musculus.

Annotated activities:
- Kcnu1 acts causally upstream of or within potassium ion transport (occurs in sperm) [PMID 25675513]
- Kcnu1 acts causally upstream of or within protein stabilization (input Lrrc52) [PMID 25675513]
- Kcnu1 acts causally upstream of or within reproductive process [PMID 25675513]
- Kcnu1 has potassium channel activity; occurs in sperm [PMID 25675513]